Data on one enzyme class from the literature (BRENDA)
Reaction: UDP-N-acetyl-alpha-D-glucosamine + [Skp1-protein]-trans-4-hydroxy-L-proline = UDP + [Skp1-protein]-O-(N-acetyl-alpha-D-glucosaminyl)-trans-4-hydroxy-L-proline

Natural substrates and products:
- UDP-N-acetylglucosamine + [Skp1-protein]-hydroxyproline -> UDP + [Skp1-protein]-O-(alpha-N-acetyl-D-glucosaminyl)hydroxyproline (enzyme is involved in O-glycosylation of Skp1-protein and mucin formation); Dictyostelium discoideum [West 2004]
- UDP-N-acetylglucosamine + [Skp1-protein]-hydroxyproline -> UDP + [Skp1-protein]-O-(N-acetyl-D-glucosaminyl)hydroxyproline; Dictyostelium discoideum, Dictyostelium sp., Dictyostelium purpureum [van der Wel 2002, Teng-umnuay 1999, West 2002, van der Wel 2011]
- UDP-N-acetylglucosamine + [Skp1-protein]-hydroxyproline -> UDP + [Skp1-protein]-O-(N-acetyl-D-glucosaminyl)hydroxyproline (part of complex O-linked glycosylation, which is necessary for targeting of Skp-1-protein to the nucleus); Dictyostelium sp. [West 2002]
- UDP-N-acetylglucosamine + polypeptide-hydroxyamino acid -> UDP + polypeptide-O-(alpha-N-acetyl-D-glucosaminyl)hydroxyamino acid; Chlamydomonas reinhardtii, Thalassiosira pseudonana, Toxoplasma gondii, Phytophthora sojae [West 2004]

Substrates and products:
- no activity with nonhydroxylated Skp-1-protein or -peptide; Dictyostelium sp. [West 2002]
- substrate specificity of recombinant Gnt1 hydrid enzyme, although synthetic 13-mer and 23-mer hydroxyproline peptides are substrates than Skyp1A, their activities are much lower even at 5000fold higher concentration, the 40-mer hydroxyproline peptide is also a poor substrate, overview; Dictyostelium purpureum [van der Wel 2011]
- substrate specificity of recombinant Gnt1 hydrid enzyme, although synthetic 13-mer and 23-mer hydroxyproline peptides are substrates, their activities are much lower even at 5000fold higher concentration, the 40-mer hydroxyproline peptide is also a poor substrate, overview; Dictyostelium discoideum [van der Wel 2011]
- UDP-N-acetyl-alpha-D-glucosamine + [Skp1-protein]-trans-4-hydroxy-L-proline -> UDP + [Skp1-protein]-O-(N-acetyl-alpha-D-glucosaminyl)-trans-4-hydroxy-L-proline; Dictyostelium sp. [Teng-umnuay 1999]
- UDP-N-acetylglucosamine + [Skp1-protein]-hydroxyproline -> UDP + [Skp1-protein]-O-(alpha-N-acetyl-D-glucosaminyl)hydroxyproline (enzyme is highly specific for the Skp1-protein); Dictyostelium discoideum [West 2004]
- UDP-N-acetylglucosamine + [Skp1-protein]-hydroxyproline -> UDP + [Skp1-protein]-O-(N-acetyl-D-glucosaminyl)hydroxyproline (enzyme attaches the first sugar of pentasaccharide chain); Dictyostelium discoideum [van der Wel 2002, West 2002]
- UDP-N-acetylglucosamine + [Skp1-protein]-hydroxyproline -> UDP + [Skp1-protein]-O-(N-acetyl-D-glucosaminyl)hydroxyproline (high affinity for UDP-GlcNAc); Dictyostelium sp. [Teng-umnuay 1999]
- UDP-N-acetylglucosamine + [Skp1-protein]-hydroxyproline -> UDP + [Skp1-protein]-O-(N-acetyl-D-glucosaminyl)hydroxyproline (hydroxyproline143); Dictyostelium discoideum, Dictyostelium sp. [van der Wel 2002, Teng-umnuay 1999, West 2002]
- UDP-N-acetylglucosamine + [Skp1-protein]-hydroxyproline -> UDP + [Skp1-protein]-O-(N-acetyl-D-glucosaminyl)hydroxyproline (recombinant protein substrate, deficient in GlcNAc); Dictyostelium sp. [Teng-umnuay 1999, West 2002]
- UDP-N-acetylglucosamine + [Skp1-protein]-hydroxyproline -> UDP + [Skp1-protein]-O-(N-acetyl-D-glucosaminyl)hydroxyproline (transfer to the hydroxyproline, at the Thr-Pro143 dipeptide, preceded by a coil and succeeded by an alpha-helix in Skp1); Dictyostelium discoideum, Dictyostelium purpureum [van der Wel 2011]
- UDP-N-acetylglucosamine + hydroxyproline-peptide -> UDP + (N-acetyl-D-glucosaminyl)hydroxyproline peptide (synthetic peptide substrate); Dictyostelium sp. [Teng-umnuay 1999, West 2002]

Metals and ions:
- divalent cations required; Dictyostelium sp. [Teng-umnuay 1999, West 2002]
- enzyme prefers low salt conditions; Dictyostelium discoideum [West 2004]
- enzyme prefers low salt conditions, absolutely dependent on divalent cations; Chlamydomonas reinhardtii, Thalassiosira pseudonana, Toxoplasma gondii, Phytophthora sojae [West 2004]
- Mg2+ (activates, best at 10 mM); Dictyostelium sp. [Teng-umnuay 1999]
- Mn2+ (absolutely dependent on); Dictyostelium discoideum [West 2004]

Activators (+):
- requires reducing condition; Dictyostelium sp. [Teng-umnuay 1999, West 2002]
- Brij-35 (slightly stimulating); Dictyostelium sp. [Teng-umnuay 1999]
- dithiothreitol (activates, best at 5 mM); Dictyostelium sp. [Teng-umnuay 1999]
- DTT (absolutely dependent on); Dictyostelium discoideum [West 2004]
- NP-40 (slightly stimulating); Dictyostelium sp. [Teng-umnuay 1999]
- Triton X-100 (slightly stimulating); Dictyostelium sp. [Teng-umnuay 1999]
- Tween 20 (stimulates, less efficient than Tween 80); Dictyostelium sp. [Teng-umnuay 1999]
- Tween 80 (stimulates); Dictyostelium sp. [Teng-umnuay 1999]
- Uracil (stimulates the purified enzyme at 0.1 mM); Dictyostelium sp. [Teng-umnuay 1999]

Inhibitors (-):
- Skp-1-protein isoform containing unhydroxylated proline143 is probably inhibitory; Dictyostelium sp. [Teng-umnuay 1999]
- ATP (weak inhibition); Dictyostelium sp. [Teng-umnuay 1999]
- Ca2+; Dictyostelium sp. [Teng-umnuay 1999]
- CTP (weak inhibition); Dictyostelium sp. [Teng-umnuay 1999]
- EDTA (complete inhibition at 5 mM); Dictyostelium sp. [Teng-umnuay 1999]
- K+ (weak); Dictyostelium sp. [Teng-umnuay 1999]
- Mn2+; Dictyostelium sp. [Teng-umnuay 1999]
- Na+ (inhibitory at concentrations above 0.05 M); Dictyostelium sp. [Teng-umnuay 1999]
- UDP; Dictyostelium sp. [Teng-umnuay 1999]
- UMP (best inhibitor); Dictyostelium sp. [Teng-umnuay 1999]
- UTP; Dictyostelium sp. [Teng-umnuay 1999]

KM:
- 0.00016 mM for UDP-GlcNAc (pH 7.8, 30°C); Dictyostelium sp. [Teng-umnuay 1999]
- 0.00056 mM for [Skp1-protein]-trans-4-hydroxy-L-proline (pH 7.8, 30°C); Dictyostelium sp. [Teng-umnuay 1999]
- 1.6 mM for hydroxyproline-peptide (pH 7.8, 30°C); Dictyostelium sp. [Teng-umnuay 1999]

Specific activity:
- 0.00023 µmol/min/mg (purified enzyme); Dictyostelium sp. [Teng-umnuay 1999]

Function:
- Gnt1 from Dictyostelium discoideum contains a stretch of 80 Asn residues and other Asn-rich inserts; Dictyostelium discoideum [van der Wel 2011]
- Gnt1 from Dictyostelium purureum lacks a stretch of 80 Asn residues and other Asn-rich inserts; Dictyostelium purpureum [van der Wel 2011]
- metabolism (a hypoxia inducible factor-alpha (HIFR) type prolyl 4-hydroxylase, P4H1, and an alpha-N-acetylglucosaminyltransferase Gnt1, sequentially modify proline 143 of Skp1, a subunit of the Skp1/Cullin/F-box protein, SCF, class of E3 ubiquitin ligases); Dictyostelium discoideum, Dictyostelium purpureum [van der Wel 2011]

Localisation:
- away from membranes; Dictyostelium sp. [West 2002]
- no activity in the particulate fraction; Dictyostelium sp. [Teng-umnuay 1999]
- cytoplasm; Chlamydomonas reinhardtii, Thalassiosira pseudonana, Toxoplasma gondii, Phytophthora sojae, Dictyostelium discoideum [West 2004]
- cytosol; Dictyostelium discoideum, Dictyostelium sp. [van der Wel 2002, Teng-umnuay 1999, West 2002]

Variants:
- C-terminal deletion mutants GnT51(1-282) and GnT51(1-369+) show no remaining activity; Dictyostelium discoideum [van der Wel 2002]
- D102A (site-directed mutagenesis, no remaining activity); Dictyostelium discoideum [van der Wel 2002]
- H104D (site-directed mutagenesis, no remaining activity); Dictyostelium discoideum [van der Wel 2002]
- K23R (site-directed mutagenesis, unaltered enzyme activity); Dictyostelium discoideum [van der Wel 2002]
- L276S (site-directed mutagenesis, 7% remaining activity compared to the wild-type enzyme); Dictyostelium discoideum [van der Wel 2002]

Subunits:
- x * 29600, mutant GnT51(1-282), SDS-PAGE; Dictyostelium discoideum [van der Wel 2002]
- x * 44000, mutant GnT51(1-369+), SDS-PAGE; Dictyostelium discoideum [van der Wel 2002]
- x * 47500, wild-type enzyme and mutants K23R, D102A, H104D, and L276S, SDS-PAGE; Dictyostelium discoideum [van der Wel 2002]
- monomer (1 * 51000, SDS-PAGE); Dictyostelium sp. [Teng-umnuay 1999, West 2002]

Molecular weight:
- 29600 Da (x * 29600, mutant GnT51(1-282), SDS-PAGE); Dictyostelium discoideum [van der Wel 2002]
- 44000 Da (x * 44000, mutant GnT51(1-369+), SDS-PAGE); Dictyostelium discoideum [van der Wel 2002]
- 45000 Da (gel filtration); Dictyostelium sp. [Teng-umnuay 1999]
- 47500 Da (x * 47500, wild-type enzyme and mutants K23R, D102A, H104D, and L276S, SDS-PAGE); Dictyostelium discoideum [van der Wel 2002]
- 51000 Da (1 * 51000, SDS-PAGE); Dictyostelium sp. [Teng-umnuay 1999, West 2002]

pH optimum:
- neutral pH-optimum; Dictyostelium discoideum [West 2004]
- 7.5-8; Dictyostelium sp. [Teng-umnuay 1999]
- 7.8 (assay at); Dictyostelium discoideum [van der Wel 2002]

Temperature optimum:
- 30 °C; Dictyostelium sp. [Teng-umnuay 1999]

Thermal stability:
- 4 °C (partially purified enzyme, unstable); Dictyostelium sp. [Teng-umnuay 1999]

Stability:
- Tween 20 and Tween 80 stabilize; Dictyostelium sp. [Teng-umnuay 1999]

Cloning:
- cloning of a hybrid Gnt1, the coding sequence is generated from the 16 amino acid exon 1 of Dictyostelium discoideum Gnt1 and exon 2 of Dictyostelium purpureum Gnt1, and expression in Escherichia coli as His-tagged protein; Dictyostelium discoideum, Dictyostelium purpureum [van der Wel 2011]
- gene GnT51, DNA sequence determination and analysis, functional expression of wild-type and mutants as fusion proteins with CBD-intein, in Escherichia coli strain ER2566, autocleavage of tag moiety; Dictyostelium discoideum [van der Wel 2002]

Purification:
- 130000fold; Dictyostelium sp. [Teng-umnuay 1999]
- recombinant His-tagged hybrid Gnt1, formed of Dictyostelium discoideum Gnt1/Dictyostelium purpureum Gnt1, from Escherichia coli by nickel affinity chromatography; Dictyostelium purpureum [van der Wel 2011]
- recombinant wild-type enzyme and mutants from Escherichia coli as CBD-intein tagged proteins, to near homogeneity; Dictyostelium discoideum [van der Wel 2002]

Enzyme: EC 2.4.1.229: [Skp1-protein]-hydroxyproline N-acetylglucosaminyltransferase.
Class: Transferases > Glycosyltransferases > Hexosyltransferases
Synonyms: acetylglucosaminyltransferase, uridine diphosphoacetylglucosamine-glycoprotein serine/threonine, acetylglucosaminyltransferase, uridine diphosphoacetylglucose-protein Skp1 hydroxyproline, Dd-ppGnT1, GnT1, GnT51, hydroxyproline-capping enzyme, Skp1 alpha-GlcNAcT1, Skp1 alpha-GlcNAcT1-like enzyme, Skp1-HyPro GlcNAc-transferase, UDP-GlcNAc:hydroxyproline polypeptide GlcNAc-transferase, UDP-GlcNAc:Skp1-hydroxyproline GlcNAc-transferase, UDP-N-acetylglucosamine (GlcNAc):hydroxyproline polypeptide GlcNAc-transferase
Protein:
- Dictyostelium sp., Chlamydomonas reinhardtii, Phytophthora sojae, Thalassiosira pseudonana, Toxoplasma gondii, Dictyostelium discoideum, Dictyostelium purpureum [Teng-umnuay 1999, West 2002, West 2004, van der Wel 2011]
- cis4c (Q8MZN0); Dictyostelium discoideum [West 2004]
- gnt1 (Q8T1C6) (gene GnT51); Dictyostelium discoideum [van der Wel 2002, West 2002]
Names used:
- Dd-ppGnT1; Dictyostelium discoideum [West 2004]
- GnT1; Dictyostelium discoideum, Dictyostelium purpureum [van der Wel 2011]
- GnT51; Dictyostelium discoideum, Dictyostelium sp. [van der Wel 2002, West 2002, West 2004]
- hydroxyproline-capping enzyme; Dictyostelium discoideum, Dictyostelium purpureum [van der Wel 2011]
- Skp1 alpha-GlcNAcT1; Dictyostelium discoideum [West 2004]
- Skp1 alpha-GlcNAcT1-like enzyme; Chlamydomonas reinhardtii, Thalassiosira pseudonana, Toxoplasma gondii, Phytophthora sojae [West 2004]

References:
[van der Wel 2002] van der Wel, H.; Morris, H.R.; Panico, M.; Paxton, T.; Dell, A.; Kaplan, L.; West, C.M. Molecular cloning and expression of a UDP-N-acetylglucosamine (GlcNAc):hydroxyproline polypeptide GlcNAc-transferase that modifies Skp1 in the cytoplasm of Dictyostelium (2002), J. Biol. Chem., 277, 46328-46337.
[Teng-umnuay 1999] Teng-umnuay, P.; van der Wel, H.; West, C.M. Identification of a UDP-GlcNAc:Skp1-hydroxyproline GlcNAc-transferase in the cytoplasm of Dictyostelium (1999), J. Biol. Chem., 274, 36392-36402.
[West 2002] West, C.M.; van der Wel, H.; Gaucher, E.A. Complex glycosylation of Skp1 in Dictyostelium: implications for the modification of other eukaryotic cytoplasmic and nuclear proteins (2002), Glycobiology, 12, 17R-27R.
[West 2004] West, C.M.; van der Wel, H.; Sassi, S.; Gaucher, E.A. Cytoplasmic glycosylation of protein-hydroxyproline and its relationship to other glycosylation pathways (2004), Biochim. Biophys. Acta, 1673, 29-44.
[van der Wel 2011] van der Wel, H.; Johnson, J.M.; Xu, Y.; Karunaratne, C.V.; Wilson, K.D.; Vohra, Y.; Boons, G.J.; Taylor, C.M.; Bendiak, B.; West, C.M. Requirements for Skp1 processing by cytosolic prolyl 4(trans)-hydroxylase and alpha-N-acetylglucosaminyltransferase enzymes involved in O2 signaling in dictyostelium (2011), Biochemistry, 50, 1700-1713.